Organism: Mus musculus
Source: TRRUST v2
Content: regulatory links found by sentence-based text mining and checked by hand

Activated targets (10):
- Il24 (interleukin 24): PMID 17111354
- Il3 (interleukin 3): PMID 17717199
- Erg (ETS transcription factor): PMID 21536859
- Dlc1 (deleted in liver cancer 1): PMID 19483726
- Cdx2 (caudal type homeobox 2): PMID 19700764
- Fgf10 (fibroblast growth factor 10): PMID 23220102
- Il5 (interleukin 5): PMID 16373364, 17111354, 17717199, 25861992, 16009272
- Il10 (interleukin 10): PMID 17111354
- Il13 (interleukin 13): PMID 17111354
- Rag2 (recombination activating gene 2): PMID 10845919

Repressed targets (4):
- Cdkn2c (cyclin dependent kinase inhibitor 2C): PMID 24167278
- Ifng (interferon gamma): PMID 17717199
- Runx3 (runt related transcription factor 3): PMID 23310955
- Tbx21 (T-box 21): PMID 17717199, 23232398

Targets, direction not stated (3):
- Il4 (interleukin 4): PMID 25037220
- Foxp3 (forkhead box P3): PMID 21131965
- Mycn (Mycn proto-oncogene, bHLH transcription factor): PMID 20855530

Transcription factor: Gata3 (GATA binding protein 3)
